Relations of Homo sapiens KAT2B in Comparative Toxicogenomics Database, through Pathway Commons
Pathway Commons computed the links between genes from records about chemicals. Many just mean that two genes share a chemical or a treatment in the cited papers.

KAT2B catalyses a step that precedes the step catalysed by SOD2 [PMID 15964507, 16619034, 17895890, 18930813, 19265433, 21355852 and 2 more].
KAT2B changes the state of CCL2 [PMID 19158351, 25440059]; CYP19A1 [PMID 30409902]; EP300 [PMID 30409902]; HIF1A [PMID 30409902]; SERPINE1 [PMID 11681624, 25440059]; TGFB1 [PMID 19268487, 25440059].
KAT2B controls consumption of diquat [PMID 25440059]; paraquat [PMID 25440059].
KAT2B controls expression of ATF3 [PMID 30286430]; CCL2 [PMID 28053092]; CYP19A1 [PMID 30409902]; FGR [PMID 28053092]; HIF1A [PMID 30409902]; ITGAM [PMID 28053092]; MAPK3.
KAT2B controls production of superoxide [PMID 25440059].
KAT2B has its expression controlled by NFE2L2 [PMID 23023193]; NOG [PMID 27188386]; TGFB1 [PMID 30165855].
KAT2B has its state changed by ABCC1 [PMID 22484375, 27297967]; ABCC11 [PMID 20718756, 22484375]; ABCC2 [PMID 15864128, 22484375]; ABCC4 [PMID 21483698, 22484375]; ABCG2 [PMID 17032904, 18829547, 19232821, 21971989, 22484375]; ADIPOQ [PMID 19081562, 24771768]; AKR1C3 [PMID 19010312, 20036328, 24771768]; AQP7 [PMID 11972053, 32406909]; AQP9 [PMID 11972053, 19341753, 32406909]; ARID5B [PMID 22484375, 24712521]; AS3MT [PMID 28537708, 32406909]; BMP15 [PMID 22366471, 24771768]; BMP2 [PMID 23313114, 24771768]; CES1 [PMID 17977830, 18499340]; CGA [PMID 19501113, 20378682, 22451503, 24771768]; CGB3 [PMID 8263139, 18191855, 19368227, 20130263, 22429990, 22461451 and 2 more]; CGB5 [PMID 8263139, 18191855, 19368227, 20130263, 22429990, 22461451 and 2 more]; CGB8 [PMID 8263139, 18191855, 19368227, 20130263, 22429990, 22461451 and 2 more]; COMT [PMID 15288375, 24771768]; CTSL [PMID 23968587, 32406909]; CYP19A1 [PMID 9435150, 16024248, 16030167, 16054388, 16569475, 21259292 and 4 more]; CYP1A1 [PMID 24771768, 31374317]; CYP2C19 [PMID 9714305, 24771768]; ESR1 [PMID 16061840, 24771768]; ESRRA [PMID 20351196, 24771768].
KAT2B has its state changed by FGF8 [PMID 24771768]; FGF9 [PMID 22798350, 24771768]; FSHB [PMID 8263139, 17028438, 18535249, 19081562, 19501113, 22067323 and 12 more]; GDF9 [PMID 22366471, 24771768]; GSTO1 [PMID 16930657, 32406909]; HSD17B1 [PMID 16054388, 18855374, 24771768]; HSD17B12 [PMID 16166196, 17280614, 17641292, 24771768]; HSD17B2 [PMID 16054388, 24771768]; HSD17B4 [PMID 16054388, 24771768]; HSD17B7 [PMID 16054388, 24771768]; IGF1 [PMID 17656051, 19081562, 21239528, 21315524, 22798350, 23152920 and 2 more]; IGF2 [PMID 24055520, 24771768]; LHB [PMID 8263139, 19394185, 23433069, 24771768]; MTHFR [PMID 22484375, 24241962]; NAMPT [PMID 23315983, 24771768]; PNP [PMID 12928150, 19248796, 32406909]; PRL [PMID 2943108, 12650681, 24771768]; SLC19A1 [PMID 22484375, 25078587]; SLC22A6 [PMID 16098483, 22484375, 27377006, 28890383]; SLC22A7 [PMID 12065749, 15901346, 22484375]; SLC22A8 [PMID 16098483, 22484375, 27377006, 28890383, 35019195]; SLC46A1 [PMID 21879757, 22484375]; SLCO1A2 [PMID 16702441, 22484375]; SLCO1B1 [PMID 16479312, 22484375, 24712521, 32406909]; SULT1E1 [PMID 24771768].
KAT2B has its state changed by TGFB1 [PMID 18635743, 24771768]; TNF [PMID 16030167, 24771768].
KAT2B is affected by (-)-epigallocatechin 3-gallate [PMID 22079256]; (S)-naringenin [PMID 36235125]; 17alpha-ethynylestradiol [PMID 18936297, 20170705, 23129252, 26865667]; 17beta-estradiol [PMID 19619570, 24771768, 30165855]; 17beta-hydroxy-17-methylestra-4,9,11-trien-3-one [PMID 28751236]; 2,3,7,8-tetrachlorodibenzodioxine [PMID 19619570, 20106945, 21632981]; 5-aza-2'-deoxycytidine [PMID 17977830]; Aflatoxin B2 alpha [PMID 30157460]; Arsenic Trioxide [PMID 20458559]; CGP 52608 [PMID 28238834]; Dioxins [PMID 20631054]; FR900359 [PMID 37730182]; Resveratrol [PMID 15767336, 19167446, 24771768]; Vincristine [PMID 16001973]; aflatoxin B1 [PMID 30157460]; aflatoxin M1 [PMID 30928695]; all-trans-retinoic acid [PMID 16050810, 28053092]; arsenite(3-) [PMID 32406909]; atrazine [PMID 22378314]; benzo[a]pyrene [PMID 21714911, 22228805, 30453624, 32234424]; benzo[e]pyrene [PMID 30157460]; bisphenol A [PMID 20170705, 30248606, 36235125]; bortezomib [PMID 20471514]; butanal [PMID 26079696]; cadmium atom [PMID 24376830].
KAT2B is affected by chromium(6+) [PMID 30690063]; cisplatin [PMID 27392435]; coumestrol [PMID 19167446]; cyclosporin A [PMID 20106945, 25562108, 27989131]; deoxynivalenol [PMID 30286430]; dexamethasone [PMID 19022236]; disodium selenite [PMID 18175754]; dorsomorphin [PMID 27188386]; doxorubicin [PMID 16001973, 29803840]; entinostat [PMID 26272509, 27188386]; enzalutamide [PMID 30940724]; ethyl methanesulfonate [PMID 23649840]; fluvastatin [PMID 16996129]; formaldehyde [PMID 23649840]; genistein [PMID 26865667]; irinotecan [PMID 18927307]; linalool [PMID 21944868]; methapyrilene [PMID 30157460]; methotrexate [PMID 21678067, 22484375]; methyl methanesulfonate [PMID 23649840]; methylmercury chloride [PMID 28001369]; methylparaben [PMID 31745603]; ozone [PMID 35430440]; panobinostat [PMID 26272509, 27188386]; paracetamol [PMID 22230336].
KAT2B is affected by perfluorooctane-1-sulfonic acid [PMID 27153767]; phenylmercury acetate [PMID 26272509, 27188386]; potassium chromate [PMID 22079256, 22714537]; quercetin [PMID 21632981]; sodium arsenite [PMID 19822182, 29361514, 32844245]; sulforaphane [PMID 26833863]; temozolomide [PMID 31758290]; thimerosal [PMID 27188386]; trichostatin A [PMID 15647279, 22723015, 24935251, 26272509, 27188386]; tris(2-butoxyethyl) phosphate [PMID 29024780]; tunicamycin [PMID 29453283]; urethane [PMID 28818685]; valproic acid [PMID 23179753, 24383497, 24935251, 25192806, 26272509, 27188386 and 2 more]; zearalenone [PMID 32119988]; zoledronic acid [PMID 16996129].
KAT2B is in a complex with AR; CYP1A1; CYP1B1; E2F1; G3BP1; HMGCR; IL6; MAPK3; RORA; TGFBR2; TP53.